# HGF signalling
Organism: Mus musculus
Source: CellChatDB v2

Ligand -> receptor pairs (+ joins subunits):
1. Hgf -> Met (secreted signaling; PMID 28475121)

Ligand-side genes: Hgf (Hepatocyte growth factor)
Receptor genes: Met (Hepatocyte growth factor receptor)